Possible Homo sapiens genes, matched automatically to the figure's text: MED18, ERVW-4, CCND1, CCND2, CCND3, CDKN1A, TCEAL1, NSG1, H3P16, PSMD10, DNALI1, GSTO1, GOSR1, TMED5, IL27, H3P24, ASZ1, CDKL1, CDKL2, CDKL3, CDKL4, CDKL5, CDK3, CDK4, CDK5, CDK6, CDK7, CDK8, CDK9, CDK10, CDK11A, CDK11B, CDK12, CDK13, CDK14, CDK15, CDK16, CDK17, CDK18, CDK19, CDK20, CDK1, CDK2

Caption: An illustration of coronavirus-induced cell cycle arrest. CoV induces host cell cycle arrest by inhibiting the activity of cyclin-CDK complexes through the following pathways: CoV (MHV, TGEV, and PEDV) inhibits the activity of cyclin-CDK complexes through the p53 signaling pathway (pink solid lines); CoV N protein (SARS-CoV, TGEV, and PEDV) suppresses the activity of cyclin-CDK complexes (yellow solid lines); CoV (SARS-CoV, IBV) inhibits the activity of cyclin-CDK complexes by directly interacting with host cell cycle-associated proteins (solid and dotted green lines).
Paper: A Mini-Review on Cell Cycle Regulation of Coronavirus Infection. Mingjun Su, et al. Front Vet Sci. 2020;7:586826. PMC7674852, F1
Pathway figure: An illustration of coronavirus-induced cell cycle arrest
